Curated chemical-gene interactions, Comparative Toxicogenomics Database
Organism: Homo sapiens

Interactions in context:
- the compound inhibits the reaction [tanshinone results in increased expression of NOS3 protein] (PMID 39089414)
- the compound inhibits the reaction [tanshinone results in increased expression of and results in increased activity of TRPV4 protein] (PMID 39089414)

Effects on cell and tissue processes:
- the compound inhibits the reaction [[tanshinone affects cGMP metabolic process] which results in increased abundance of Cyclic GMP], in Human Umbilical Vein Endothelial Cells (PMID 39089414)
- [the compound co-treated with tanshinone] affects nitric oxide metabolic process, in Human Umbilical Vein Endothelial Cells (PMID 39089414)
- [[the compound co-treated with tanshinone] affects nitric oxide metabolic process] which results in decreased abundance of Nitric Oxide, in Human Umbilical Vein Endothelial Cells (PMID 39089414)
- the compound inhibits the reaction [Cannabidiol results in increased positive regulation of calcium ion import across plasma membrane], in Podocytes, Cell Line (PMID 28945920)
- the compound inhibits the reaction [N-(1-((4-(2-(((2,4-dichlorophenyl)sulfonyl)amino)-3-hydroxypropanoyl)-1-piperazinyl)carbonyl)-3-methylbutyl)-1-benzothiophene-2-carboxamide results in increased positive regulation of calcium ion import across plasma membrane], in Podocytes, Cell Line (PMID 28945920)
- the compound inhibits the reaction [phorbol-12,13-didecanoate results in increased positive regulation of calcium ion import across plasma membrane], in Podocytes, Cell Line (PMID 28945920)

Compound: HC-067047 (MeSH C573308)
